# MCM3AP
Organism: Homo sapiens
Identifier: O60318
Protein name: Germinal-center associated nuclear protein

Regulation collected from pathway and interaction resources:
1. CDK2 (Cyclin-dependent kinase 2) activates MCM3AP [SIGNOR, phosphoELM; PMID 11526238]
2. FOXO1 (Forkhead box protein O1) induces transcription of MCM3AP [Pavlidis2021; PMID 22810813]
3. Transcription factors without a cited paper, each regulates transcription of MCM3AP: SPI1 [PAZAR, RegNetwork, TRED, DoRothEA confidence A]
4. Phosphorylation at Ser508 by CDK2 [SIGNOR; PMID 11526238]
5. Binding partners, no direction known: APC [SPIKE; PMID 20936779]; CDC42 [SPIKE; PMID 20936779]; CLSTN1 [HPRD, SPIKE; PMID 12421765, 17145710]; CRMP1 [HPRD, SPIKE; PMID 16169070]; ENY2 [HINT, HPRD, SPIKE; PMID 22307388, 35271311, 16169070]; NUDT5 [HPRD, SPIKE; PMID 16169070]; RAC1 [SPIKE; PMID 20936779]; SMAD3 [HPRD, SPIKE; PMID 15231748]; SMAD9 [HPRD, SPIKE; PMID 15231748]

Intercellular roles and location: intracellular